NADH dehydrogenase [ubiquinone] 1 alpha subcomplex subunit 5 (gene NDUFA5, UniProt Q16718, HMDBP00175, locus 7q32); also called CI-13kD-B, Complex I subunit B13, Complex I-13kD-B, NADH-ubiquinone oxidoreductase 13 kDa-B subunit

Organism: Homo sapiens
Type: enzyme
Location: Peripheral membrane protein; Mitochondrion inner membrane; Matrix side
General function: Involved in oxidoreductase activity, acting on NADH or NADPH
Specific function: Accessory subunit of the mitochondrial membrane respiratory chain NADH dehydrogenase (Complex I), that is believed not to be involved in catalysis. Complex I functions in the transfer of electrons from NADH to the respiratory chain. The immediate electron acceptor for the enzyme is believed to be ubiquinone
Domains: ETC_C1_NDUFA5 (PF04716)

Associated metabolites:
NADH; Sulfide; Fe2+; NAD; FAD; QH2; Ubiquinone-1; Ubiquinone-2

Gene Ontology:
Component: organelle membrane; organelle inner membrane; mitochondrial inner membrane; membrane; cell part
Function: oxidoreductase activity, acting on nadh or nadph; catalytic activity; oxidoreductase activity
Process: metabolic process; cellular metabolic process; respiratory electron transport chain; electron transport chain; generation of precursor metabolites and energy

References:
PMID 14702039, PMID 15489334, PMID 19608861, PMID 12853948, PMID 12611891, PMID 9048877, PMID 9021153, PMID 10343126